Organism: Chlamydia abortus (strain DSM 27085 / S26/3) (Chlamydophila abortus)

Member: Lipid-A-disaccharide synthase, gene lpxB (CAB759), UniProt Q5L586, EC 2.4.1.182
  a lipid X + a UDP-2-N,3-O-bis[(3R)-3-hydroxyacyl]-alpha-D-glucosamine = a lipid A disaccharide + UDP + H(+) [RHEA:67828]
  Function: Condensation of UDP-2,3-diacylglucosamine and 2,3-diacylglucosamine-1-phosphate to form lipid A disaccharide, a precursor of lipid A, a phosphorylated glycolipid that anchors the lipopolysaccharide to the outer membrane of the cell.
Member: UDP-3-O-acylglucosamine N-acyltransferase, gene lpxD (CAB466), UniProt Q5L612, EC 2.3.1.191
  a UDP-3-O-[(3R)-3-hydroxyacyl]-alpha-D-glucosamine + a (3R)-hydroxyacyl-[ACP] = a UDP-2-N,3-O-bis[(3R)-3-hydroxyacyl]-alpha-D-glucosamine + holo-[ACP] + H(+) [RHEA:53836]
  Evidence for the pathway: by sequence model

Pathway: LPS lipid A biosynthesis (bacterial outer membrane biogenesis) in Chlamydia abortus (strain DSM 27085 / S26/3) (Chlamydophila abortus).
